Superoxide dismutase [Mn], mitochondrial (gene SOD2, UniProt P41976, BMDBP00586)

Organism: Bos taurus
Type: enzyme
EC: 1.15.1.1
General function: Inorganic ion transport and metabolism
Specific function: Destroys superoxide anion radicals which are normally produced within the cells and which are toxic to biological systems.

Associated metabolites
Manganese; Superoxide